CNST (Homo sapiens): relations recorded in Comparative Toxicogenomics Database
This database curates links between chemicals and genes. Its gene-to-gene pairs are inferred by rule, often only because both genes are linked to the same chemical, so the cited papers may not show a direct effect.

CNST has its expression controlled by NOG [PMID 27188386].
CNST has its state changed by AQP7 [PMID 11972053, 32406909]; AQP9 [PMID 11972053, 19341753, 32406909]; AS3MT [PMID 28537708, 32406909]; CTSL [PMID 23968587, 32406909]; GSTO1 [PMID 16930657, 32406909]; OGA; PNP [PMID 12928150, 19248796, 32406909]; SLCO1B1 [PMID 16479312, 32406909].
CNST is affected by 17beta-estradiol [PMID 23397585]; 3-methylcholanthrene [PMID 23397585]; Arsenic [PMID 25304211]; Iopanoic acid [PMID 23397585]; Lactic Acid [PMID 30851411]; N(alpha)-methyl-L-tryptophan [PMID 31054353]; Resveratrol [PMID 23557933]; aristolochic acid A [PMID 33212167]; arsenite(3-) [PMID 32406909]; avobenzone [PMID 31016361]; benzo[a]pyrene [PMID 27901495]; butanal [PMID 26079696]; cadmium dichloride [PMID 23397585]; copper(II) sulfate [PMID 19549813]; dicrotophos [PMID 28302478]; dimethoate [PMID 23397585]; dorsomorphin [PMID 27188386]; enzacamene [PMID 23397585]; enzyme inhibitor [PMID 23301498]; fenvalerate [PMID 23397585, 30307764]; lead(0) [PMID 28903495]; methimazole [PMID 23397585]; methotrexate [PMID 24449571]; methoxychlor [PMID 23397585]; methylmercury compound [PMID 23397585].
CNST is affected by phenylmercury acetate [PMID 26272509, 27188386]; sodium arsenite [PMID 28595984]; temozolomide [PMID 31758290]; torcetrapib [PMID 23228038]; urethane [PMID 28818685]; valproic acid [PMID 21427059, 25979313, 29154799].
CNST is in a complex with G3BP1.